Type II Na+/Pi cotransporters

Organism: Homo sapiens
Source: Reactome R-HSA-427589

Part of: Sodium-coupled phosphate cotransporters

The SLC34 family of type II Na+/Pi cotransporters consist of three members; NaPi-IIa (SLC34A1), NaPi-IIb (SLC34A2) and NaPi-IIc (SLC34A3) (Murer H et al, 2004). They are expressed mainly in the kidney and small intestine, located at the apical sites of epithelial cells although other areas of the body express them to a lesser extent. NaPi-IIa and b cotransports divalent Pi (HPO4[2-]) with three Na+ ions (electrogenic transport) whereas NaPi-IIc cotransports divalent Pi with two Na+ ions (electroneutral transport).
PMID: 12750889

Steps (the source gives no order):

Step 1: SLC34A3 cotransports Pi, 2Na+
SLC34A3 is almost exclusively expressed in the kidney and encodes the Na+/Pi cotransporter NaPi-IIc (Segawa et al. 2002). The protein is located at apical membranes of proximal tubules. It cotransports two Na+ ions with every Pi (electroneutral transport). Defects in SLC34A3 are the cause of hereditary hypophosphatemic rickets with hypercalciuria (HHRH) (Bergwitz et al. 2006).
Reaction: 2 Na+ [extracellular region] + Pi [extracellular region] => 2 Na+ [cytosol] + Pi [cytosol]
Catalysed by: SLC34A3 [plasma membrane], sodium:phosphate symporter activity
PMID: 11880379, 16358214

Step 2: Electrogenic Na+/Pi cotransport
SLC34A1 encodes Na+/Pi cotransporter (NaPi-IIa) which is expressed in the kidney in the renal proximal tubule (Magagnin et al. 1993). SLC34A2 encodes NaPi-IIb which is abundantly expressed in lung and to a lesser degree in tissues of epithelial origin including small intestine, pancreas, prostate, and kidney (Field et al. 1999). In the lung, SLC34A2 is expressed only in alveolar type II cells, which are responsible for surfactant production, so it is proposed that it uptakes liberated phosphate from the alveolar fluid for surfactant production. Both NaPi-IIa and NaPi-IIb cotransport inorganic phosphate (Pi) with three Na+ ions (electrogenic transport) (Forster et al. 1999, 2002).
Defects in SLC34A1 are the cause of hypophosphatemic nephrolithiasis/osteoporosis type 1 (NPHLOP1) (Prie et al. 2002). Defects in SLC34A2 are a cause of pulmonary alveolar microlithiasis, a rare disease characterised by the deposition of calcium phosphate microliths throughout the lung (Corut et al. 2006).
Reaction: 3 Na+ [extracellular region] + Pi [extracellular region] => 3 Na+ [cytosol] + Pi [cytosol]
Catalysed by: SLC34A1,2 [plasma membrane], sodium:phosphate symporter activity
Where:
  SLC34A1,2 = any of SLC34A1, SLC34A2
PMID: 10198426, 10329428, 12379267, 12324554, 8327470, 16960801

Participating genes (3): SLC34A1, SLC34A2, SLC34A3